MNXR196853: reaction in the MetaNetX namespace

Reaction: aurodrosopterin + H2O = 7,8-dihydrolumazine + 2-amino-6-acetyl-3,7,8,9-tetrahydro-3H-pyrimido[4,5-b][1,4]diazepin-4-one
Mass and charge balanced.

The same reaction in each source database:
- MetaCyc RXN-15263: 7,8-dihydrolumazine + 2-amino-6-acetyl-3,7,8,9-tetrahydro-3H-pyrimido[4,5-b][1,4]diazepin-4-one => aurodrosopterin + H2O
